Curated chemical-gene interactions, Comparative Toxicogenomics Database
Organism: Homo sapiens

The compound results in decreased activity of protein:
- AKR1C3 (PMID 35065925)

The compound results in increased expression of protein:
- HMOX1 (PMID 30769049)

The compound results in increased activity of protein:
- TAS2R43 (PMID 21629661)

Interactions in context:
- HMOX1 protein affects the reaction [the compound inhibits the reaction [Lipopolysaccharides results in increased expression of NOS2 protein]] (PMID 30769049)
- the compound inhibits the reaction [Lipopolysaccharides results in increased expression of IL1B protein] (PMID 30769049)
- the compound results in increased activity of and affects the localization of NFE2L2 protein (PMID 30769049)
- the compound inhibits the reaction [Lipopolysaccharides results in increased expression of NOS2 mRNA] (PMID 30769049)
- the compound inhibits the reaction [Lipopolysaccharides results in increased expression of NOS2 protein] (PMID 30769049)
- the compound inhibits the reaction [Lipopolysaccharides results in increased expression of PTGS2 mRNA] (PMID 30769049)
- the compound inhibits the reaction [Lipopolysaccharides results in increased phosphorylation of STAT1 protein] (PMID 30769049)
- Probenecid inhibits the reaction [the compound results in increased activity of TAS2R43 protein] (PMID 21629661)
- UGT1A1 protein results in increased glucuronidation of the compound (PMID 14557274)
- UGT1A10 protein results in increased glucuronidation of the compound (PMID 14557274)
- UGT1A7 protein results in increased glucuronidation of the compound (PMID 14557274)
- UGT1A8 protein results in increased glucuronidation of the compound (PMID 14557274)
- UGT1A9 protein results in increased glucuronidation of the compound (PMID 14557274)

Effects on cell and tissue processes:
- the compound inhibits the reaction [Lipopolysaccharides results in increased nitric oxide biosynthetic process], in Human Umbilical Vein Endothelial Cells (PMID 30769049)
- HMOX1 protein affects the reaction [the compound inhibits the reaction [Lipopolysaccharides results in increased nitric oxide biosynthetic process]], in Human Umbilical Vein Endothelial Cells (PMID 30769049)
- [the compound results in increased activity of TAS2R43 protein] which results in increased positive regulation of cytosolic calcium ion concentration, in HEK293 Cells (PMID 21629661)
- Probenecid inhibits the reaction [[the compound results in increased activity of TAS2R43 protein] which results in increased positive regulation of cytosolic calcium ion concentration], in HEK293 Cells (PMID 21629661)
- the compound inhibits the reaction [Lipopolysaccharides results in increased prostaglandin biosynthetic process], in Human Umbilical Vein Endothelial Cells (PMID 30769049)
- the compound inhibits the reaction [[Lipopolysaccharides results in increased prostaglandin biosynthetic process] which results in increased abundance of Dinoprostone], in Human Umbilical Vein Endothelial Cells (PMID 30769049)

Compound: alloin (MeSH C006457)
